One subsystem of iCHOv1_DG44, a genome-scale metabolic model of Cricetulus griseus: 33 reactions and 56 genes.
The model file names no subsystems; reactions are grouped by the subsystem or pathway that their identifiers have in BiGG, VMH, KEGG or MetaCyc, so a group may be only a fragment of its pathway.

1. Diacylglycerol phosphate kinase (cho)
   ATP + Diglyceride ⇌ ADP + H+ + Phosphatidate(2-)  (cytosol)
   Genes: Dgki or Dgkq or Dgkg or Dgkh or Dgka or Dgkb or Dgke or Dgkd or Dgkz
   MetaNetX MNXR97112

2. Phosphatidate cytidylyltransferase
   CTP + H+ + Phosphatidate(2-) → CDP-diacylglycerol(2-) + Diphosphate  (cytosol)
   Genes: Cds2
   MetaNetX MNXR96581

3. Cardiolipin synthase (cho), EC 2.7.8.41
   CDP-diacylglycerol(2-) + Phosphatidylglycerol(1-) ⇌ Cardiolipin + CMP + H+  (cytosol)
   Genes: 103159960
   Rhea 32931, 32932; KEGG R02030; MetaNetX MNXR138178

4. Phosphatidylinositol synthase (Homo sapiens), EC 2.7.8.11
   CDP-diacylglycerol(2-) + Myo-Inositol ⇌ CMP + H+ + 1-phosphatidyl-1D-myo-inositol(1-)  (cytosol)
   Genes: Cdipt
   Rhea 11583, 11582; KEGG R01802; MetaNetX MNXR96545

5. Phosphatidylinositol 4-kinase, EC 2.7.1.67
   ATP + 1-phosphatidyl-1D-myo-inositol(1-) → ADP + H+ + 1-phosphatidyl-1D-myo-inositol 4-phosphate(3-)  (cytosol)
   Genes: Pi4ka or Pi4kb or Pi4k2a
   Rhea 19880, 19879; KEGG R03361; MetaNetX MNXR102843

6. Phosphatidyl-CMP: glycerophosphate phosphatidyltransferase
   CDP-diacylglycerol(2-) + Glycerol 3-phosphate → CMP + H+ + Phosphatidyl glycerol phosphate  (cytosol)
   Genes: Pgs1
   MetaNetX MNXR102580

7. Phosphatidylglycerol phosphate phosphatase (cho)
   H2O + Phosphatidyl glycerol phosphate → Phosphatidylglycerol(1-) + Phosphate  (cytosol)
   Rhea 16727, 16728; MetaNetX MNXR102584

8. Diacylglycerol phosphate kinase (cho)
   ATP + Diglyceride ⇌ ADP + H+ + Phosphatidate(2-)  (nucleus)
   Genes: Dgkq or Dgki or Dgka or Dgkz
   MetaNetX MNXR97112

9. Glycerol 3 phosphate dehydrogenase  NAD, EC 1.1.1.8, 1.1.1.94
   Dihydroxyacetone phosphate + H+ + Nicotinamide adenine dinucleotide - reduced ⇌ Glycerol 3-phosphate + Nicotinamide adenine dinucleotide  (cytosol)
   Genes: Gpd1
   Rhea 11092, 11093; KEGG R00842; MetaNetX MNXR99876

10. Glycerol kinase, EC 2.7.1.30
   ATP + Glycerol → ADP + Glycerol 3-phosphate + H+  (mitochondria)
   Rhea 21644, 21645; KEGG R00847; MetaNetX MNXR100348

11. Alkyl glycerol phosphocholine acetyl transferase
   Acetyl-CoA + 1-alkyl 2-lysoglycerol 3-phosphocholine → Coenzyme A + 1-alkyl 2-acteylglycerol 3-phosphocholine  (cytosol)
   MetaNetX MNXR102326

12. Phospholipase A2
   H2O + Phosphatidylcholine → R total 2 position + H+ + Lysophosphatidylcholine  (extracellular space)
   Genes: Pla2g5 or LOC100761323 or LOC100764593 or Pla2g12a or Pla2g2f or Pla2g2d or Pla2g2a or LOC100765755 or Pla2g10 or Pla2g2e or Pla2g3 or Plb1
   MetaNetX MNXR138708

13. Choline O-acetyltransferase, EC 2.3.1.6
   Acetyl-CoA + Choline ⇌ Acetylcholine + Coenzyme A  (nucleus)
   Genes: Chat
   Rhea 18822, 18823; KEGG R01023; MetaNetX MNXR96666

14. Phosphatidylethanolamine N-methyltransferase
   3 S-Adenosyl-L-methionine + Phosphatidylethanolamine → 3 S-Adenosyl-L-homocysteine + 3 H+ + Phosphatidylcholine  (endoplasmic reticulum)
   Genes: Pemt
   MetaNetX MNXR102502

15. Phosphatidylserine decarboxylase
   H+ + Phosphatidylserine → CO2 + Phosphatidylethanolamine  (mitochondria)
   Genes: Pisd
   MetaNetX MNXR103240

16. Phosphatidylethanolamine N-methyltransferase
   3 S-Adenosyl-L-methionine + Phosphatidylethanolamine → 3 S-Adenosyl-L-homocysteine + 3 H+ + Phosphatidylcholine  (mitochondria)
   Genes: Pemt
   MetaNetX MNXR102502

17. Choline phosphatase
   H2O + Phosphatidylcholine → Choline + H+ + Phosphatidate(2-)  (mitochondria)
   MetaNetX MNXR102407

18. Phosphatidate cytidylyltransferase
   CTP + H+ + Phosphatidate(2-) → CDP-diacylglycerol(2-) + Diphosphate  (mitochondria)
   Genes: Cds2
   MetaNetX MNXR96581

19. Ethanolamine phosphotransferase
   CDPethanolamine + Diglyceride → CMP + H+ + Phosphatidylethanolamine  (cytosol)
   Genes: Cept1 or Selenoi
   MetaNetX MNXR96629

20. Phosphatidylserine synthase cho
   Phosphatidylethanolamine + L-Serine ⇌ Ethanolamine + Phosphatidylserine  (cytosol)
   Genes: LOC100763873 or Ptdss2
   MetaNetX MNXR103290

21. Ethanolamine kinase, EC 2.7.1.82
   ATP + Ethanolamine → ADP + Ethanolamine phosphate + H+  (cytosol)
   Genes: Etnk2 or Etnk1 or Chkb or 100755018
   Rhea 13069, 13070; KEGG R01468; MetaNetX MNXR97969

22. Phosphoethanolamine cytidyltransferase, EC 2.7.7.14
   CTP + Ethanolamine phosphate + H+ → CDPethanolamine + Diphosphate  (cytosol)
   Genes: Pcyt2
   Rhea 24595, 24593; KEGG R02038; MetaNetX MNXR102498

23. Ethanolamine-phosphate phospho-lyase (deaminating) EC:4.2.3.2
   Ethanolamine phosphate + H2O → Acetaldehyde + Ammonium + Phosphate  (cytosol)
   Rhea 17891, 17892; KEGG R00748; MetaNetX MNXR105311

24. S-Adenosyl-L-methionine:ethanolamine-phosphate N-methyltransferase Glycerophospholipid metabolism EC:2.1.1.103
   S-Adenosyl-L-methionine + Ethanolamine phosphate ⇌ N-methylethanolaminium phosphate(1-) + S-Adenosyl-L-homocysteine + H+  (cytosol)
   Rhea 20367, 20365; KEGG R02037; MetaNetX MNXR105345

25. Phosphatidylserine synthase cho, EC 2.7.8
   Phosphatidylcholine + L-Serine ⇌ Choline + Phosphatidylserine  (cytosol)
   Genes: Ptdss1
   KEGG R07377; MetaNetX MNXR103273

26. Choline kinase, EC 2.7.1.32
   ATP + Choline → ADP + Choline phosphate + H+  (cytosol)
   Genes: Chkb or 100755018
   Rhea 12837, 12838; KEGG R01021; MetaNetX MNXR96702

27. Choline phosphate cytididyltransferase, EC 2.7.7.15
   Choline phosphate + CTP + H+ → CDPcholine + Diphosphate  (cytosol)
   Genes: Pcyt1a or Pcyt1b
   Rhea 18999, 18997; KEGG R01890; MetaNetX MNXR96686

28. Choline phosphotransferase
   CDPcholine + Diglyceride → CMP + H+ + Phosphatidylcholine  (cytosol)
   Genes: Cept1 or Chpt1
   MetaNetX MNXR96610

29. Phospholipase A2
   H2O + Phosphatidylcholine → R total 2 position + H+ + Lysophosphatidylcholine  (cytosol)
   Genes: Pla2g4a or Pla2g4c or Pla2g4d or Pla2g4e or Pla2g4f or Pla2g6 or Pnpla1 or LOC100768312
   MetaNetX MNXR138708

30. Lysophospholipase
   H2O + Lysophosphatidylcholine → Rtotal c + Sn-Glycero-3-phosphocholine + H+  (cytosol)
   Genes: Pla2g4a or Lypla1 or LOC100759021
   MetaNetX MNXR138548

31. Glycerophosphodiester phosphodiesterase (Glycerophosphocholine), EC 3.1.4.46, 3.1.4.2
   Sn-Glycero-3-phosphocholine + H2O → Choline + Glycerol 3-phosphate + H+  (cytosol)
   Genes: Gpcpd1
   Rhea 16061, 16063; KEGG R01030; MetaNetX MNXR100410

32. Choline O-acetyltransferase, EC 2.3.1.6
   Acetyl-CoA + Choline ⇌ Acetylcholine + Coenzyme A  (cytosol)
   Genes: Chat
   Rhea 18822, 18823; KEGG R01023; MetaNetX MNXR96666

33. RE3301
   H2O + Phosphatidylserine → H+ + Phosphatidate(2-) + L-Serine  (cytosol)
   MetaNetX MNXR103867

Genes: Cds2, Cept1, Selenoi, Chkb, 100755018, Dgki, Dgkq, Dgkg, Dgkh, Dgka, Dgkb, Dgke, Dgkd, Dgkz, Etnk2, Etnk1, Gpd1, Gpcpd1, Pla2g4a, Lypla1, LOC100759021, Pemt, Pi4ka, Pi4kb, Pi4k2a, Pla2g4c, Pla2g4d, Pla2g4e, Pla2g4f, Pla2g6, Pnpla1, LOC100768312, Pla2g5, LOC100761323, LOC100764593, Pla2g12a, Pla2g2f, Pla2g2d, Pla2g2a, LOC100765755, Pla2g10, Pla2g2e, Pla2g3, Plb1, Ptdss1, LOC100763873, Ptdss2, 103159960, Chat, Pcyt1a, Pcyt1b, Cdipt, Chpt1, Pcyt2, Pgs1, Pisd

Subsystem: Glycerophospholipid metabolism